An enzyme

## Reaction
- (3S)-2,3-epoxy-2,3-dihydrosqualene = lupeol

## Reactions in KEGG
- (S)-2,3-Epoxysqualene <=> Lupeol (R06466)

## Substrates
- (3S)-2,3-epoxy-2,3-dihydrosqualene

## Products
- lupeol

## Pathways
- Sesquiterpenoid and triterpenoid biosynthesis (map00909)
- Biosynthesis of secondary metabolites (map01110)

Name of this enzyme: lupeol synthase
EC 5.4.99.41
Class: Isomerases > Intramolecular transferases > Transferring other groups
Systematic name: (3S)-2,3-epoxy-2,3-dihydrosqualene mutase (cyclizing, lupeol-forming)
Also called: LUPI; BPW; RcLUS

## Comment
- Also forms some beta-amyrin. The recombinant enzyme from Arabidopsis thaliana [3] gives a 1:1 mixture of lupeol and lupan-3beta,20-diol with small amounts of beta-amyrin, germanicol, taraxasterol and psi-taraxasterol. See EC 4.2.1.128 (lupan-3beta,20-diol synthase).

## Orthologs
- lupeol synthase 2 (LUP2, K15815): Arabidopsis LUP2
- lupeol synthase 1 (LUP1, K15816): Arabidopsis LUP1
- lupeol synthase (LUS, K20659)

## History
- EC 5.4.99.41 created 2011

## References
- Herrera JB et al. Cloning and characterization of the Arabidopsis thaliana lupeol synthase gene. Phytochemistry 49:1905-11 (1998) PMID:9883589
- Shibuya M et al. Two branches of the lupeol synthase gene in the molecular evolution of plant oxidosqualene cyclases. Eur J Biochem 266:302-7 (1999) PMID:10542078
- Segura MJ et al. Arabidopsis thaliana LUP1 converts oxidosqualene to multiple triterpene alcohols  and a triterpene diol. Org Lett 2:2257-9 (2000) PMID:10930257
- Zhang H et al. Oxidosqualene cyclases from cell suspension cultures of Betula platyphylla var. japonica: molecular evolution of oxidosqualene cyclases in higher plants. Biol Pharm Bull 26:642-50 (2003) PMID:12736505
- Hayashi H et al. Differential expression of three oxidosqualene cyclase mRNAs in Glycyrrhiza glabra. Biol Pharm Bull 27:1086-92 (2004) PMID:15256745
- Guhling O et al. Cloning and characterization of a lupeol synthase involved in the synthesis of epicuticular wax crystals on stem and hypocotyl surfaces of Ricinus communis. Arch Biochem Biophys 448:60-72 (2006) PMID:16445885
- Basyuni M et al. Triterpene synthases from the Okinawan mangrove tribe, Rhizophoraceae. FEBS J 274:5028-42 (2007) PMID:17803686
